Reaction: H+ + NADPH + O2 + 3alpha-O-Succinyl-5beta-cholestane-7alpha,12alpha-diol <-> H2O + NADP+ + 3alpha-O-Succinyl-5beta-cholestane-7alpha,12alpha,26-triol (SABIO-RK)
MetaNetX Reaction: MNXR129746

Rattus norvegicus: cholestanetriol 26-monooxygenase (EC 1.14.15.15).
  O2 + NADPH + 3alpha-O-Succinyl-5beta-cholestane-7alpha,12alpha-diol + H+ => NADP+ + H2O + 3alpha-O-Succinyl-5beta-cholestane-7alpha,12alpha,26-triol; pH 7.7, 30 °C; concentration(3alpha-O-Succinyl-5beta-cholestane-7alpha,12alpha-diol) 4e-05 M, kcat 0.1117 s^-1, concentration(NADPH) 0.001 M, concentration(unknown compound) 2e-08 M